Receptor: B7ZCD3
Organism: Mus musculus

Ligands in cell-cell communication lists:
1. Cntn2 (Contactin-2): listed by OmniPath ligrecextra; PMID 12139915, 9837910
2. E9QB01: listed by OmniPath ligrecextra; PMID 10611478, 8509458
3. Ncam2 (Neural cell adhesion molecule 2): listed by OmniPath ligrecextra